Cyp2j9 (MGI:MGI:1921769)
GO-CAM causal activity model. Organism: Mus musculus.

Other statements:
- Cyp2j9 (located in endoplasmic reticulum (part of arterial system smooth muscle)) [PMID 19801493]
- Cyp2j9 (located in endoplasmic reticulum (part of blood vessel endothelial cell)) [PMID 19801493]